Tretinoin
organism not stated, Comparative Toxicogenomics Database, MeSH D014212

Tretinoin results in increased activity of protein:
- RARB, RARG, RXRA, RXRB, RXRG (PMID 18398471)
- RARA (PMID 17290005)

Tretinoin binds to protein:
- RARA, RARB, RARG (PMID 17387344)
- CRABP1, CRABP2 (PMID 16919229)

Tretinoin results in decreased expression of:
- ANXA2, F3 (PMID 16757074)
- MAPK3 (PMID 16050810)

Tretinoin results in decreased expression of mRNA:
- KLF5, PDGFA (PMID 16224062)
- F3 (PMID 11189487)

Tretinoin results in increased expression of mRNA:
- ACTA2, MYH11 (PMID 16224062)

Tretinoin results in decreased expression of protein:
- F3 (PMID 11189487)
- POMC (PMID 19526345)

Tretinoin results in increased expression of protein:
- KRT10, TGM1 (PMID 10697544)

Tretinoin results in increased expression of:
- PLSCR1 (PMID 16260419)
- THBD (PMID 16757074)

Tretinoin results in increased phosphorylation of protein:
- POU4F1 (PMID 16126301)

Interactions in context:
- ALDH1A1 protein results in increased chemical synthesis of Tretinoin (PMID 17473173, 23219715)
- ALDH1A2 protein results in increased chemical synthesis of Tretinoin (PMID 10862743, 12547725, 16818722)
- ALDH1A3 protein results in increased chemical synthesis of Tretinoin (PMID 17473173)
- Tretinoin inhibits the reaction [PTH protein results in increased activity of CKB protein] (PMID 2822142)
- CYP26A1 protein results in increased degradation of Tretinoin (PMID 17510468)
- CYP26A1 protein results in increased metabolism of and results in decreased activity of Tretinoin (PMID 16933217)
- CYP26A1 protein results in increased metabolism of and results in increased degradation of Tretinoin (PMID 10862743)
- CYP26A1 protein results in increased metabolism of Tretinoin (PMID 16837774, 16955405)
- CYP26B1 protein results in increased degradation of Tretinoin (PMID 17510468)
- CYP26B1 protein results in increased metabolism of and results in decreased activity of Tretinoin (PMID 16933217)
- CYP26B1 protein results in increased metabolism of Tretinoin (PMID 21674038)
- CYP26C1 protein results in increased degradation of Tretinoin (PMID 17510468)
- CYP26C1 protein results in increased metabolism of and results in decreased activity of Tretinoin (PMID 16933217)
- CYP2E1 protein results in increased metabolism of Tretinoin (PMID 16054987)
- Ethanol promotes the reaction [CYP2E1 protein results in increased metabolism of Tretinoin] (PMID 16054987)
- Tretinoin promotes the reaction [[GJB2 protein co-treated with GJB1 protein] results in increased susceptibility to Cisplatin] (PMID 23747833)
- [Tretinoin co-treated with IL1B protein] results in increased secretion of VEGFA protein (PMID 19910455)
- 2-(2-amino-3-methoxyphenyl)-4H-1-benzopyran-4-one inhibits the reaction [Tretinoin results in increased phosphorylation of POU4F1 protein] (PMID 16126301)
- Tretinoin promotes the reaction [PPP2CA protein binds to and results in decreased phosphorylation of RBL2 protein] (PMID 16936753)
- HX 600 affects the reaction [Tretinoin binds to and results in increased activity of RARA protein] (PMID 9144408)
- HX 600 promotes the reaction [[Tretinoin binds to and results in increased activity of RARA protein] which results in increased expression of TNFRSF10B mRNA] (PMID 9144408)
- Tretinoin binds to and results in increased activity of RARA protein (PMID 16819260, 9144408)
- [Tretinoin binds to and results in increased activity of RARA protein] which results in increased expression of TNFRSF10B mRNA (PMID 9144408)
- HX 600 affects the reaction [Tretinoin binds to and results in increased activity of RARB protein] (PMID 9144408)
- HX 600 promotes the reaction [[Tretinoin binds to and results in increased activity of RARB protein] which results in increased expression of TNFRSF10B mRNA] (PMID 9144408)
- Tretinoin binds to and results in increased activity of RARB protein (PMID 16819260, 9144408)
- [Tretinoin binds to and results in increased activity of RARB protein] which results in increased expression of TNFRSF10B mRNA (PMID 9144408)
- HX 600 affects the reaction [Tretinoin binds to and results in increased activity of RARG protein] (PMID 9144408)
- Tretinoin binds to and results in increased activity of RARG protein (PMID 16819260, 9144408)
- [Tretinoin binds to and results in increased activity of RARG protein] which results in increased expression of TNFRSF10B mRNA (PMID 9144408)
- Tretinoin results in increased stability of and results in increased expression of RBL2 protein (PMID 16936753)
- [Tretinoin co-treated with TGFB1 protein] results in increased secretion of VEGFA protein (PMID 19910455)

Effects on cell and tissue processes:
- Tretinoin results in increased apoptotic DNA fragmentation, in Lung, Cell Line, Tumor (PMID 10697544)
- Tretinoin results in increased apoptotic process, in Corticotrophs (PMID 19526345)
- Tretinoin results in increased apoptotic process, in Lung, Cell Line, Tumor (PMID 10697544)
- Tretinoin results in increased cell differentiation, in Lung, Cell Line, Tumor (PMID 10697544)
- Tretinoin results in decreased cell population proliferation, in Lung, Cell Line, Tumor (PMID 10697544)
- Tretinoin inhibits the reaction [PTH protein results in increased DNA biosynthetic process], in Bone and Bones, Cells, Cultured (PMID 2822142)
- Tretinoin affects epigenetic regulation of gene expression, in Granulocyte Precursor Cells, Tumor Cells, Cultured (PMID 32882258)
- Tretinoin results in increased positive regulation of type 2 immune response (PMID 11970994)
- Tretinoin results in increased regulation of cell size, in Urinary Bladder, Urothelium, Cells, Cultured (PMID 689835)
- Tretinoin results in increased spermatogenesis, in Testis (PMID 21277790)
